Compound: GS-441524
KEGG compound C22275

## Properties
* Formula: C12H13N5O4
* Exact mass: 291.0968
* Mol weight: 291.26

## Classification
* Prodrugs [br08324.html]

## Cross-references
* PubChem: 405226448
* PDB-CCD: U08[PDBj]
